Selenophosphate (cpd03078) in ModelSEED biochemistry

formula O3PSe, charge -3, mass 159.0; SMILES [O-]P([O-])([O-])=[Se]; InChIKey JRPHGDYSKGJTKZ-UHFFFAOYSA-K

Synonyms: SePO3; Selenophosphoric acid; [PO3Se](3-); phosphoroselenoate; phosphoroselenoic acid; trioxidoselenidophosphate(3-)

KEGG C05172; MetaCyc CPD-22374, SEPO3; ChEBI 16144; BiGG selnp

Consumed in:
- Phosphate + AMP + 2 H+ + Selenophosphate => H2O + ATP + Selenide (rxn02569, EC 2.7.9.3)
- 2 H+ + Selenophosphate + L-Seryl-tRNA(Ser) <=> Phosphate + L-Selenocysteinyl-tRNA(Ser) (rxn06765, EC 2.9.1.1)
- Selenophosphate + L-Seryl-tRNA(Sec) <=> Phosphate + L-Selenocysteinyl-tRNA(Sec) (rxn09244, EC 2.9.1.1)
- H+ + Selenophosphate + O-Phosphoseryl-tRNA(Sec) <=> PPi + L-Selenocysteinyl-tRNA(Sec) (rxn11752, EC 2.9.1.-, 2.9.1.2)
- 2 H+ + Selenophosphate + L-seryl-SEC-tRNAs <=> Phosphate + Charged-SEC-tRNAs (rxn17739, EC 2.9.1.1)
- 2 H+ + Selenophosphate + O-phospho-L-seryl-tRNASecs <=> PPi + Charged-SEC-tRNAs (rxn20824, EC 2.9.1.2)
- Selenophosphate + tRNA-Containing-5MeAminoMe-2-ThioU <=> Mnm5Se2U-containing-tRNAs + UNKNOWN (rxn26010)
- H2O + Selenophosphate + O-Phosphoseryl-tRNA(Sec) <=> 2 Phosphate + L-Selenocysteinyl-tRNA(Sec) (rxn39888)
- H2O + H+ + Selenophosphate + O-phospho-L-seryl-tRNASecs <=> 2 Phosphate + Charged-SEC-tRNAs (rxn44103, EC 2.9.1.2)
- H+ + Selenophosphate + tRNA-Containing-5MeAminoMe-2-ThioU <=> phosphorothiolate + Mnm5Se2U-containing-tRNAs (rxn45095)
- H2O + Selenophosphate + O-phospho-L-seryl-tRNA(Sec) <=> 2 Phosphate + L-Selenocysteinyl-tRNA(Sec) (rxn49666)
- H2O + H+ + Geranyldiphosphate + Selenophosphate + 5-methylaminomethyl-2-thiouridine(34) in tRNA <=> Phosphate + PPi + (2E)-thiogeraniol + 5-methylaminomethyl-2-selenouridine(34) in tRNA (rxn51588)
- H+ + Selenophosphate + 5-methylaminomethyl-S-(2E)-geranyl-thiouridine(34) in tRNA <=> (2E)-thiogeraniol + 5-methylaminomethyl-2-(Se-phospho)selenouridine(34) in tRNA (rxn54813)
- H+ + Selenophosphate + a 5-methylaminomethyl-2-(S-geranyl)thiouridine34 in tRNA <=> (2E)-thiogeraniol + a 5-methylaminomethyl-2-(Se-phospho)selenouridine34 in tRNA (rxn57285)
- H2O + H+ + Geranyldiphosphate + Selenophosphate + tRNA-Containing-5MeAminoMe-2-ThioU <=> Phosphate + PPi + Mnm5Se2U-containing-tRNAs + (2E)-thiogeraniol (rxn58752)
- H2O + H+ + Geranyldiphosphate + Selenophosphate + tRNA-containing-5-CarbMeAminome-2-ThioU <=> Phosphate + PPi + (2E)-thiogeraniol + a 5-carboxymethylaminomethyl-2-selenouridine34 in tRNA (rxn58962)